Organism: Mus musculus

Ligands in cell-cell communication lists:
1. Rspo1 (R-spondin-1): listed by LIANA mouse consensus
2. Rspo2 (R-spondin-2): listed by LIANA mouse consensus
3. Rspo3 (R-spondin-3): listed by LIANA mouse consensus
4. Rspo4 (R-spondin-4): listed by LIANA mouse consensus

Receptor: Rnf43
Protein name: E3 ubiquitin-protein ligase RNF43